Regulon: PhnF regulon
Organism: Rhodopseudomonas palustris CGA009
Source: RegPrecise 3
Regulator type: Transcription factor
Regulation mode: repressor
Size: 9 genes in 2 operons
Method: comparative genomics reconstruction; positions are relative to the first gene's start codon
Biological process: Phosphonate utilization
Regulator family: GntR/Others
Regulator locus tag: RPA0696
Regulog: PhnF - Rhizobiales

Regulated operons:
Operon phnF
  Site: TTGTCTATGTTAATAGACAA at -92 (score 6.5)
  phnF (RPA0696): Transcriptional regulator for phosphonate utilization, GntR family
Operon phnG-phnH-phnI-phnJ-phnK-phnL-phnM-phnN
  Site: TTGTCTATTAACATAGACAA at -39 (score 6.5)
  phnG (RPA0695): Methylphosphonate degradation complex, carbon-phosphorus lyase subunit PhnG
  phnH (RPA0694): Methylphosphonate degradation complex, carbon-phosphorus lyase subunit PhnH
  phnI (RPA0693): Methylphosphonate degradation complex, carbon-phosphorus lyase subunit PhnI
  phnJ (RPA0692): Methylphosphonate degradation complex, carbon-phosphorus lyase subunit PhnJ
  phnK (RPA0691): Methylphosphonate degradation complex, carbon-phosphorus lyase subunit PhnK
  phnL (RPA0690): Methylphosphonate degradation complex, carbon-phosphorus lyase subunit PhnL
  phnM (RPA0689): Alpha-D-ribose-1-methylphosphonate-5-triphosphate hydrolase
  phnN (RPA0688): Ribose 1,5-bisphosphokinase activity (phosphoribosyl diphosphate forming)
